Organism: Arabidopsis thaliana
Source: AraCyc PMN 17

Steps:
1. L-isoleucine + 2-oxoglutarate <=> L-glutamate + (3S)-3-methyl-2-oxopentanoate (EC 2.6.1.42)
   enzyme: branched-chain amino acid aminotransferase, encoded by Atbcat-1 (AT1G10060); located in mitochondrion; evidence: PMID 15821880, 12068099. Note: Atbcat-1 (AT1G10060) encodes a mitochondrial branched-chain amino acid aminotransferase. It can complement the yeast leu/iso-leu/val auxotrophy mutant. The location of the enzyme in mitochondria suggested its role in branched-chain amino acid degradation[PMID 12068099]. In-vitro assay of purified recombinant Atbcat-1 indicated the enzyme is capable degrade all three branched-chain amino acids. It has highest substrate affinity towards isoleucine, followed by leucine then valine[PMID 15821880].
   enzyme: branched-chain-amino-acid transaminase, encoded by Atbact-5 (AT5G65780); located in chloroplast; evidence: PMID 12068099. Note: Atbcat-2 (AT1G10070), Atbcat-3 (AT3G49680) and Atbcat-5 (AT5G65780) each encodes a chloroplast branched-chain amino acid aminotransferase. They can complement the yeast leu/iso-leu/val auxotrophy mutant. The location of the enzymes in chloroplast suggested their roles in branched-chain amino acid biosynthesis.
   enzyme: branched-chain amino acid aminotransferase, encoded by Atbcat-2 (AT1G10070); located in chloroplast; evidence: PMID 12068099. Note: Atbcat-2 (AT1G10070), Atbcat-3 (AT3G49680) and Atbcat-5 (AT5G65780) each encodes a chloroplast branched-chain amino acid aminotransferase. They can complement the yeast leu/iso-leu/val auxotrophy mutant. The location of the enzymes in chloroplast suggested their roles in branched-chain amino acid biosynthesis.
   enzyme: branched-chain amino acid aminotransferase, encoded by Atbcat-3 (AT3G49680); located in chloroplast; evidence: PMID 18162591, 12068099. Note: Atbcat-2 (AT1G10070), Atbcat-3 (AT3G49680) and Atbcat-5 (AT5G65780) each encodes a chloroplast branched-chain amino acid aminotransferase. They can complement the yeast leu/iso-leu/val auxotrophy mutant. The location of the enzymes in chloroplast suggested their roles in branched-chain amino acid biosynthesis.
2. (3S)-3-methyl-2-oxopentanoate + NAD+ + coenzyme A <=> (2S)-2-methylbutanoyl-CoA + NADH + CO2 (EC 1.2.1.25)
   enzyme: branched-chain keto-acid dehydrogenase complex, encoded by AT5G09300.1 + AT3G13450.1
3. (2S)-2-methylbutanoyl-CoA + an oxidized electron-transfer flavoprotein + H+ <=> (E)-2-methylcrotonoyl-CoA + a reduced electron-transfer flavoprotein (EC 1.3.8.5)
   no enzyme is linked to this step in the database
4. (E)-2-methylcrotonoyl-CoA + H2O <=> (2S,3S)-3-hydroxy-2-methylbutanoyl-CoA (EC 4.2.1.150)
   no enzyme is linked to this step in the database
5. NAD+ + (2S,3S)-3-hydroxy-2-methylbutanoyl-CoA <=> H+ + NADH + 2-methylacetoacetyl-CoA (EC 1.1.1.178)
   no enzyme is linked to this step in the database
6. 2-methylacetoacetyl-CoA + coenzyme A <=> propanoyl-CoA + acetyl-CoA (EC 2.3.1.16)
   no enzyme is linked to this step in the database

Genes (11): BCAT-1, ATBCAT-5, BCAT-2, BCAT3, AT5G09300, DIN4, AT5G27410, AT3G05190, BCE2, mtLPD2, mtLPD1

This is the pathway L-isoleucine degradation I

Identifier: ILEUDEG-PWY
Pathway class: L-isoleucine Degradation
References: PMID 14764908, 15821880, 12068099, 10681595, 16666252, 773366, 4150713

Summary:
Supporting evidence for this pathway in Arabidopsis thaliana col: This pathway is on the list of Common Viridiplantae Pathways (CVP) generated for the COMET project, which includes pathways that are thought to be present in all or most Viridiplantae species including algae. All UPP pathways are automatically imported into databases regardless of Pathologic predictions. Summary from MetaCyc: L-isoleucine is one of the three main branched chain amino acids (BCAAs), along with L-leucine and L-valine. The catabolic pathways of the BCAAs can be divided into two sequential series of reactions, referred to as the common pathway and the distal pathway. The common pathway includes the enzymes EC 2.6.1.42, EC 1.2.1.25, and EC 1.3.8.5. These three enzymes catalyze the conversion of all three BCAAs to their respective acyl-CoA derivatives (methylacrylyl-CoA, 3-methylcrotonyl-CoA, and (E)-2-methylcrotonoyl-CoA for L-valine, L-leucine, and L-isoleucine, respectively), though the intermediates formed by these enzymes are different for the different amino acids. The distal parts of the pathways are completely different for the three BCAAs, and comprise enzymes specific for each amino acid [PMID 773366]. This L-isoleucine degradation pathway is wide spread, and is found in many microorganisms, higher plants, and animals (including mammals). The catabolism of L-isoleucine begins with its transamination to (3S)-3-methyl-2-oxopentanoate, followed by oxidative decarboxylation to (2S)-2-methylbutanoyl-CoA. (2S)-2-methylbutanoyl-CoA then undergoes a four-step β oxidation process, involving dehydrogenation to (E)-2-methylcrotonoyl-CoA, hydration to (2S,3S)-3-hydroxy-2-methylbutanoyl-CoA, dehydrogenation to 2-methylacetoacetyl-CoA, and finally a thioester hydrolysis forming acetyl-CoA and propanoyl-CoA [PMID 4150713].
